Pathway: galactose metabolism
Organism: Pyrococcus furiosus (strain ATCC 43587 / DSM 3638 / JCM 8422 / Vc1)

Class: Carbohydrate metabolism

Member: Galactokinase, gene galK (PF0445), UniProt Q9HHB6, EC 2.7.1.6
  alpha-D-galactose + ATP = alpha-D-galactose 1-phosphate + ADP + H(+) [RHEA:13553] PMID:11978175
  Location: Cytoplasm
  Evidence for the pathway: by sequence model
